iMM904: genome-scale metabolic model of Saccharomyces cerevisiae S288C
A model in the BiGG Models knowledgebase.

The model has 1577 reactions, 1226 metabolites and 904 genes. Metabolites by compartment: cytosol 632, mitochondria 241, extracellular space 164, peroxisome/glyoxysome 80, nucleus 40, endoplasmic reticulum 28, vacuole 24, golgi apparatus 17.

Subsystems (reactions, genes):
- Extracellular exchange: 164, 0
- Transport, Extracellular: 154, 100
- Transport, Mitochondrial: 121, 21
- Nucleotide Salvage Pathway: 82, 30
- Fatty Acid, Biosynthesis: 63, 22
- Sphingolipid Metabolism: 63, 21
- Purine and Pyrimidine Biosynthesis: 52, 49
- Sterol Metabolism: 49, 32
- Transport, Peroxisomal: 44, 4
- Phospholipid Biosynthesis: 44, 39
- Tyrosine, Tryptophan, and Phenylalanine Metabolism: 44, 35
- Fatty Acid Degradation: 42, 7
- tRNA charging: 35, 37
- Arginine and Proline Metabolism: 33, 25
- Transport, Nuclear: 28, 0
- Folate Metabolism: 28, 21
- Alternate Carbon Metabolism: 27, 42
- Complex Alcohol Metabolism: 27, 18
- Transport, Vacuolar: 26, 10
- NAD Biosynthesis: 24, 13
- GlycolysisGluconeogenesis: 22, 29
- Pantothenate and CoA Biosynthesis: 21, 14
- Methionine Metabolism: 20, 16
- Glycine and Serine Metabolism: 19, 17
- Valine, Leucine, and Isoleucine Metabolism: 19, 10
- Oxidative Phosphorylation: 19, 75
- Threonine and Lysine Metabolism: 19, 12
- Pyruvate Metabolism: 18, 21
- Quinone Biosynthesis: 17, 9
- Glutamate metabolism: 17, 18
- Transport, Endoplasmic Reticular: 16, 0
- Thiamine Metabolism: 14, 6
- Riboflavin Metabolism: 14, 11
- Histidine Metabolism: 14, 16
- Citric Acid Cycle: 13, 22
- Porphyrin and Chlorophyll Metabolism: 13, 14
- Other Amino Acid Metabolism: 13, 19
- Galactose metabolism: 13, 12
- Pentose Phosphate Pathway: 13, 16
- Glycerolipid Metabolism: 12, 18
- Other: 10, 11
- Cysteine Metabolism: 10, 10
- Anaplerotic reactions: 10, 11
- Alanine and Aspartate Metabolism: 9, 11
- Pyridoxine Metabolism: 9, 2
- Phospholipid Metabolism: 8, 7
- Glycoprotein Metabolism: 7, 16
- Transport, Golgi Apparatus: 6, 2
- Fructose and Mannose Metabolism: 6, 6
- Glutamine Metabolism: 4, 6
- Nitrogen Metabolism: 3, 4
- Arabinose Metabolism: 3, 3
- Fatty Acid Metabolism: 3, 3
- Xylose Metabolism: 3, 3
- Starch and Sucrose Metabolism: 2, 4
- Asparagine metabolism: 2, 5
- Biomass and maintenance functions: 2, 0
- Methane Metabolism: 2, 4
- Anaplerotic Reactions: 1, 2
- Taurine Metabolism: 1, 1

Biomass reaction Biomass SC5 notrace: 1.1348 1 3 beta D Glucan + 0.4588 L-Alanine + 0.046 AMP + 0.1607 L-Arginine + 0.1017 L-Asparagine + 0.2975 L-Aspartate + 59.276 ATP + 0.0447 CMP + 0.0066 L-Cysteine + 0.0036 DAMP + 0.0024 DCMP + 0.0024 DGMP + 0.0036 DTMP + 0.0007 Ergosterol + 0.1054 L-Glutamine + 0.3018 L-Glutamate + 0.2904 Glycine + 0.5185 Glycogen + 0.046 GMP + 59.276 H2O + 0.0663 L-Histidine + 0.1927 L-Isoleucine + 0.2964 L-Leucine + 0.2862 L-Lysine + 0.8079 Mannan + 0.0507 L-Methionine + 6e-06 Phosphatidate yeast specific + 6e-05 Phosphatidylcholine yeast specific + 4.5e-05 Phosphatidylethanolamine yeast specific + 0.1339 L-Phenylalanine + 0.1647 L-Proline + 1.7e-05 Phosphatidylserine yeast specific + 5.3e-05 Phosphatidyl 1D myo inositol yeast specific + 0.00099 Riboflavin + 0.1854 L-Serine + 0.02 Sulfate + 0.1914 L-Threonine + 0.0234 Trehalose + 6.6e-05 Triglyceride yeast specific + 0.0284 L-Tryptophan + 0.102 L-Tyrosine + 0.0599 UMP + 0.2646 L-Valine + 0.0015 Zymosterol => 59.276 ADP + 58.7 H+ + 59.305 Phosphate